TJP3 (Homo sapiens): relations recorded in Comparative Toxicogenomics Database
This database curates links between chemicals and genes. Its gene-to-gene pairs are inferred by rule, often only because both genes are linked to the same chemical, so the cited papers may not show a direct effect.

TJP3 has its expression controlled by NOG [PMID 27188386]; TGFB1 [PMID 30165855].
TJP3 is affected by 17beta-estradiol [PMID 30165855]; 3-Nitrobenzanthrone [PMID 34036453]; 5-aza-2'-deoxycytidine [PMID 23300844]; 5-fluorouracil [PMID 16584549]; Aflatoxin B2 alpha [PMID 30157460]; Arsenic [PMID 25304211]; BKM120 [PMID 36139627]; FR900359 [PMID 37730182]; Lactic Acid [PMID 30851411]; N(alpha)-methyl-L-tryptophan [PMID 31054353]; N-Nitrosopyrrolidine [PMID 32234424]; Nor-9-carboxy-delta9-THC [PMID 30521419]; O-methyleugenol [PMID 32234424]; Resveratrol [PMID 25888808]; aflatoxin B1 [PMID 21641981, 30157460]; aristolochic acid A [PMID 33212167]; benzo[a]pyrene [PMID 21871943]; bisphenol A [PMID 29097150, 31715268]; caffeine [PMID 35688186]; calcitriol [PMID 21592394, 26485663]; cisplatin [PMID 23300844, 27392435]; cyclosporin A [PMID 19770486, 24907557]; dorsomorphin [PMID 27188386]; entinostat [PMID 26272509, 27188386]; isotretinoin [PMID 18769122].
TJP3 is affected by methotrexate [PMID 21678067]; nickel atom [PMID 25583101]; paracetamol [PMID 22230336, 29067470]; phenylmercury acetate [PMID 26272509, 27188386]; silicon dioxide [PMID 25895662]; sodium arsenite [PMID 29301061]; sotorasib [PMID 36139627]; sulforaphane [PMID 31838189]; testosterone [PMID 21592394]; trametinib [PMID 36139627]; trichostatin A [PMID 26272509, 27188386]; urethane [PMID 28818685]; valproic acid [PMID 23179753, 23527032].